RutR3 - Pseudomonadaceae
Pseudomonadaceae, RegPrecise 3

Biological process: Pyrimidine utilization
Effector: Uracil
Regulator family: TetR
Regulator type: Transcription factor
Regulation mode: repressor
Genomes: Pseudomonas putida KT2440 (6 genes); Pseudomonas aeruginosa PAO1 (5 genes); Pseudomonas fluorescens Pf-5 (5 genes); Pseudomonas syringae pv. tomato str. DC3000 (4 genes); Pseudomonas stutzeri A1501 (4 genes); Pseudomonas entomophila L48 (7 genes); Pseudomonas mendocina ymp (6 genes)
Most common sites: TCTTGACCCTTGAGTCAGAA, TATTGACCTGCTAGACAGGT, TCTTGACCCATAAGTCAACA, AGCTGACTCAAAAGACAAAA, GACTGACCTACAGGTCAAAA, ATTTGACTCAAAAGTCAGTT

Regulated gene orthologs, most conserved first:
- xdhA (Xanthine dehydrogenase, iron-sulfur cluster and FAD-binding subunit A (1.17.1.4)): 7 of 7 genomes (PP4278, PA1524, PFL_1889, PSPTO3660, PST_3081, PSEEN1765, Pmen_2751)
- xdhB (Xanthine dehydrogenase, molybdenum binding subunit (EC 1.17.1.4)): 7 of 7 genomes (PP4279, PA1523, PFL_1888, PSPTO3661, PST_3082, PSEEN1764, Pmen_2752)
- xdhC (XdhC protein (assists in molybdopterin insertion into xanthine dehydrogenase)): 7 of 7 genomes (PP4280, PA1522, PFL_1887, PSPTO3662, PST_3083, PSEEN1763, Pmen_2753)
- guaD (Guanine deaminase (EC 3.5.4.3)): 7 of 7 genomes (PP4281, PA1521, PFL_1886, PSPTO3663, PST_3084, PSEEN1762, Pmen_2754)
- pbuT (Xanthine/uracil permease): 5 of 7 genomes (PP4284, PA1519, PFL_4364, PSEEN1759, Pmen_2756)
- tsx (Nucleoside-binding outer membrane protein): 2 of 7 genomes (PP4293, PSEEN1679)
- pbuT2 (Xanthine/uracil permease): 1 of 7 genomes (PSEEN2224)
- rutR3 (Transcriptional regulator RutR of pyrimidine catabolism, TetR family): 1 of 7 genomes (Pmen_2767)
